MNXR171987: reaction in the MetaNetX namespace

Reaction: trans-4-hydroxy-L-prolyl-[protein] + CO2 + succinate = L-prolyl-[protein] + 2-oxoglutarate + O2
Not balanced or not checked.
Compounds:
- trans-4-hydroxy-L-prolyl-[protein] (MNXM1090462; rheaG:12408)
- CO2 (MNXM13; chebi:16526), CO2, charge 0, SMILES O=C=O
- succinate (MNXM25; chebi:30031), C4H4O4, charge -2, SMILES O=C([O-])CCC(=O)[O-]
- L-prolyl-[protein] (MNXM1091228; rheaG:16354)
- 2-oxoglutarate (MNXM1368744; chebi:16810), C5H4O5, charge -2, SMILES O=C([O-])CCC(=O)C(=O)[O-]
- O2 (MNXM735438; chebi:15379), O2, charge 0, SMILES O=O

The same reaction in each source database:
- Rhea 63484: L-prolyl-[protein] + 2-oxoglutarate + O2 = trans-4-hydroxy-L-prolyl-[protein] + succinate + CO2
